Regulon: HrcA regulon
Species: Thermotoga lettingae TMO
Database: RegPrecise 3
Biological process: Heat shock response
Effector: Heat shock
Regulator family: HrcA
Regulator locus tag: Tlet_1782
Regulog: HrcA - Thermotogales
Regulator type: Transcription factor
Regulation mode: repressor
Size: 8 genes in 3 operons
Method: comparative genomics reconstruction; positions are relative to the first gene's start codon

Regulated operons:
Operon dnaK-hsp20-clpB
  Site: GTATCAGTCTATAATTACGAGTGCTAT at -169 (score 5.9)
  dnaK (Tlet_0014): Chaperone Hsp70
  hsp20 (Tlet_0015): Chaperone Hsp20
  clpB (Tlet_0016): Chaperone protein
Operon hrcA-grpE-dnaJ
  Site: TTAGCACTCAAATGATGAGAGTGATAA at -29 (score 6.8)
  hrcA (Tlet_1782): Heat shock response regulator, HrcA family
  grpE (Tlet_1781): Heat shock protein
  dnaJ (Tlet_1780): Chaperone Hsp40
Operon groS-groL
  Site: TTAGCACTCAAACAGTTCGAGTGATAA at -57 (score 6.5)
  groS (Tlet_0318): GroES chaperonin
  groL (Tlet_0317): GroEL chaperonin
